Left side:
- an N(4)-{beta-D-Gal-(1->4)-beta-D-GlcNAc-(1->2)-alpha-D-Man-(1->3)-[beta-D-GlcNAc-(1->4)]-[alpha-Neu5Ac-(2->6)-beta-D-Gal-(1->4)-beta-D-GlcNAc-(1->2)-alpha-D-Man-(1->6)]-beta-D-Man-(1->4)-beta-D-GlcNAc-(1->4)-beta-D-GlcNAc}-L-asparaginyl-[protein]: GENERIC:20504; reactive part an N(4)-{beta-D-Gal-(1->4)-beta-D-GlcNAc-(1->2)-alpha-D-Man-(1->3)-[beta-D-GlcNAc-(1->4)]-[alpha-Neu5Ac-(2->6)-beta-D-Gal-(1->4)-beta-D-GlcNAc-(1->2)-alpha-D-Man-(1->6)]-beta-D-Man-(1->4)-beta-D-GlcNAc-(1->4)-beta-D-GlcNAc}-L-Asn residue (CHEBI:234195)
- CMP-N-acetyl-beta-neuraminate [CMP-N-acetyl-β-neuraminate(2−)]: CHEBI:57812; formula C20H29N4O16P, charge -2; SMILES CC(=O)N[C@H]1[C@H]([C@H](O)[C@H](O)CO)O[C@](OP(=O)([O-])OC[C@H]2O[C@@H](n3ccc(N)nc3=O)[C@H](O)[C@@H]2O)(C(=O)[O-])C[C@@H]1O
Right side:
- an N(4)-{alpha-Neu5Ac-(2->3)-beta-D-Gal-(1->4)-beta-D-GlcNAc-(1->2)-alpha-D-Man-(1->3)-[beta-D-GlcNAc-(1->4)]-[alpha-Neu5Ac-(2->6)-beta-D-Gal-(1->4)-beta-D-GlcNAc-(1->2)-alpha-D-Man-(1->6)]-beta-D-Man-(1->4)-beta-D-GlcNAc-(1->4)-beta-D-GlcNAc}-L-asparaginyl-[protein]: GENERIC:20525; reactive part an N(4)-{alpha-Neu5Ac-(2->3)-beta-D-Gal-(1->4)-beta-D-GlcNAc-(1->2)-alpha-D-Man-(1->3)-[beta-D-GlcNAc-(1->4)]-[alpha-Neu5Ac-(2->6)-beta-D-Gal-(1->4)-beta-D-GlcNAc-(1->2)-alpha-D-Man-(1->6)]-beta-D-Man-(1->4)-beta-D-GlcNAc-(1->4)-beta-D-GlcNAc}-L-Asn residue (CHEBI:234249)
- CMP [cytidine 5'-monophosphate(2−)]: CHEBI:60377; formula C9H12N3O8P, charge -2; SMILES Nc1ccn([C@@H]2O[C@H](COP(=O)([O-])[O-])[C@@H](O)[C@H]2O)c(=O)n1
- H(+) [hydron]: CHEBI:15378; formula H, charge 1; SMILES [H+]
Reaction SMILES (left to right): *N[C@@H](CC(=O)N[C@@H]1O[C@H](CO)[C@@H](O[C@@H]2O[C@H](CO)[C@@H](O[C@@H]3O[C@H](CO[C@H]4O[C@H](CO)[C@@H](O)[C@H](O)[C@@H]4O[C@@H]4O[C@H](CO)[C@@H](O[C@@H]5O[C@H](CO[C@]6(C(=O)[O-])C[C@H](O)[C@@H](NC(C)=O)[C@]([H])([C@H](O)[C@H](O)CO)O6)[C@H](O)[C@H](O)[C@H]5O)[C@H](O)[C@H]4NC(C)=O)[C@@H](O[C@@H]4O[C@H](CO)[C@@H](O)[C@H](O)[C@H]4NC(C)=O)[C@H](O[C@H]4O[C@H](CO)[C@@H](O)[C@H](O)[C@@H]4O[C@@H]4O[C@H](CO)[C@@H](O[C@@H]5O[C@H](CO)[C@H](O)[C@H](O)[C@H]5O)[C@H](O)[C@H]4NC(C)=O)[C@@H]3O)[C@H](O)[C@H]2NC(C)=O)[C@H](O)[C@H]1NC(C)=O)C(*)=O.[H][C@@]1([C@H](O)[C@H](O)CO)O[C@](OP(=O)([O-])OC[C@H]2O[C@@H](N3C=CC(N)=NC3=O)[C@H](O)[C@@H]2O)(C(=O)[O-])C[C@H](O)[C@H]1NC(C)=O>>*N[C@@H](CC(=O)N[C@@H]1O[C@H](CO)[C@@H](O[C@@H]2O[C@H](CO)[C@@H](O[C@@H]3O[C@H](CO[C@H]4O[C@H](CO)[C@@H](O)[C@H](O)[C@@H]4O[C@@H]4O[C@H](CO)[C@@H](O[C@@H]5O[C@H](CO[C@]6(C(=O)[O-])C[C@H](O)[C@@H](NC(C)=O)[C@]([H])([C@H](O)[C@H](O)CO)O6)[C@H](O)[C@H](O)[C@H]5O)[C@H](O)[C@H]4NC(C)=O)[C@@H](O[C@@H]4O[C@H](CO)[C@@H](O)[C@H](O)[C@H]4NC(C)=O)[C@H](O[C@H]4O[C@H](CO)[C@@H](O)[C@H](O)[C@@H]4O[C@@H]4O[C@H](CO)[C@@H](O[C@@H]5O[C@H](CO)[C@H](O)[C@H](O[C@]6(C(=O)[O-])C[C@H](O)[C@@H](NC(C)=O)[C@]([H])([C@H](O)[C@H](O)CO)O6)[C@H]5O)[C@H](O)[C@H]4NC(C)=O)[C@@H]3O)[C@H](O)[C@H]2NC(C)=O)[C@H](O)[C@H]1NC(C)=O)C(*)=O.NC1=NC(=O)N([C@@H]2O[C@H](COP(=O)([O-])[O-])[C@@H](O)[C@H]2O)C=C1.[H+]
Status: approved, chemically balanced.

Enzymes curated in Swiss-Prot (1 proteins, 1 organisms):
- Pasteurella multocida: Pm0188, Alpha-2,3-sialyltransferase/sialidase (Q15KI8; experimental; PMID:35872821)

Literature: PMID:35872821

These participants make up RHEA:85239: an N(4)-{beta-D-Gal-(1->4)-beta-D-GlcNAc-(1->2)-alpha-D-Man-(1->3)-[beta-D-GlcNAc-(1->4)]-[alpha-Neu5Ac-(2->6)-beta-D-Gal-(1->4)-beta-D-GlcNAc-(1->2)-alpha-D-Man-(1->6)]-beta-D-Man-(1->4)-beta-D-GlcNAc-(1->4)-beta-D-GlcNAc}-L-asparaginyl-[protein] + CMP-N-acetyl-beta-neuraminate = an N(4)-{alpha-Neu5Ac-(2->3)-beta-D-Gal-(1->4)-beta-D-GlcNAc-(1->2)-alpha-D-Man-(1->3)-[beta-D-GlcNAc-(1->4)]-[alpha-Neu5Ac-(2->6)-beta-D-Gal-(1->4)-beta-D-GlcNAc-(1->2)-alpha-D-Man-(1->6)]-beta-D-Man-(1->4)-beta-D-GlcNAc-(1->4)-beta-D-GlcNAc}-L-asparaginyl-[protein] + CMP + H(+)
